Simplified hypothetical model of signaling leading to P450c17 phosphorylation
Phosphorylation of Human Cytochrome P450c17 by p38α Selectively Increases 17,20 Lyase Activity and Androgen Biosynthesis. Meng Kian Tee, et al. J Biol Chem. 2013 Aug 16;288(33):23903-23913. PMC3745337, F6

Simplified hypothetical model of signaling leading to P450c17 phosphorylation. We suggest that hormones and other factors activate an intracellular pathway that may include ROCK1, eventually leading to an M3K; the number of steps involved and potential sites of cross-talk remain undetermined. An activated M3K would activate a mitogen-activated protein kinase kinase, such as MKK3, -4, or -6, which would then activate p38α, permitting phosphorylation of P450c17 and the acquisition of 17,20 lyase activity. P450c17 is dephosphorylated by PP2A, which in turn can be inhibited by the phosphoprotein SET. Potential cross-talk with other second messenger pathways is not shown. Steps that have been established experimentally are shown with closed arrowheads, and hypothetical steps are shown with open arrowheads.

Text mining of the figure suggests these Homo sapiens genes: ROCK1, SET, MAP2K3, PTPA, MAPK14, CYP17A1
